EC 2.5.1.137: 2-acyl-4-prenylphloroglucinol 6-prenyltransferase

Other names: aromatic prenyltransferase
Class: Transferases (EC 2.-.-.-) > Transferring alkyl or aryl groups, other than methyl groups (EC 2.5.-.-) > Transferring alkyl or aryl groups, other than methyl groups (EC 2.5.1.-)
Reaction catalysed:
- a 2-acyl-4-prenylphloroglucinol + dimethylallyl diphosphate = a 2-acyl-4,6-diprenylphloroglucinol + diphosphate
- a 2-acyl-4,6-diprenylphloroglucinol + dimethylallyl diphosphate = a 2-acyl-4,6,6-triprenylphloroglucinol + diphosphate
Rhea reactions: a 2-acyl-4-prenylphloroglucinol + dimethylallyl diphosphate = a 2-acyl-4,6-diprenylphloroglucinol + diphosphate (RHEA:51756); a 2-acyl-4,6-diprenylphloroglucinol + dimethylallyl diphosphate = a 2-acyl-4,6,6-triprenylphloroglucinol + diphosphate (RHEA:51760); 4-prenylphlorisobutanophenone + dimethylallyl diphosphate = deoxycohumulone + diphosphate (RHEA:51776); 4-prenylphlormethylbutanophenone + dimethylallyl diphosphate = deoxyadlupulone + diphosphate (RHEA:51780); 4-prenylphlorisovalerophenone + dimethylallyl diphosphate = deoxyhumulone + diphosphate (RHEA:51784); deoxycohumulone + dimethylallyl diphosphate = colupulone + diphosphate + H(+) (RHEA:51796); deoxyadlupulone + dimethylallyl diphosphate = adlupulone + diphosphate + H(+) (RHEA:51800); deoxyhumulone + dimethylallyl diphosphate = lupulone + diphosphate + H(+) (RHEA:51804)
Comments:
- The enzyme, characterized from hop (Humulus lupulus), catalyzes two successive prenylations of a 2-acyl-4-prenylphloroglucinol during the synthesis of bitter acids.
- Forms a complex with EC 2.5.1.136 which catalyzes the initial prenylation of the substrates.
Cofactors recorded on its proteins: Mg(2+) (1)
Pathways recorded on its proteins:
- Secondary metabolite biosynthesis (1)

Swiss-Prot proteins (1 in 1 organisms):
- Humulus lupulus (European hop): A0A0B4ZTQ2
